Left side:
- a long-chain fatty aldehyde [long-chain fatty aldehyde]: CHEBI:17176; formula CHOR, charge 0; SMILES *C=O
- reduced [NADPH--hemoprotein reductase]: GENERIC:11964; reactive part FMNH2 (CHEBI:57618)
- O2 [dioxygen]: CHEBI:15379; formula O2, charge 0; SMILES O=O
Right side:
- a long-chain alkane [long-chain alkane]: CHEBI:83563; formula HR, charge 0; SMILES *[H]
- oxidized [NADPH--hemoprotein reductase]: GENERIC:11965; reactive part FMN (CHEBI:58210)
- CO2 [carbon dioxide]: CHEBI:16526; formula CO2, charge 0; SMILES O=C=O
- H2O [water]: CHEBI:15377; formula H2O, charge 0; SMILES O
- H(+) [hydron]: CHEBI:15378; formula H, charge 1; SMILES [H+]
Reaction SMILES (left to right): *C([H])=O.CC1=C(C)C=C2C(=C1)NC1=C(NC(=O)NC1=O)N2C[C@H](O)[C@H](O)[C@H](O)COP(=O)([O-])[O-].O=O>>*[H].CC1=C(C)C=C2C(=C1)/N=C1/C(=O)[N-]C(=O)N=C1N2C[C@H](O)[C@H](O)[C@H](O)COP(=O)([O-])[O-].O=C=O.[H]O[H].[H+]
Status: approved, chemically balanced.

Enzymes curated in Swiss-Prot (3 proteins, 2 organisms):
- Drosophila melanogaster (Fruit fly): Cyp4g1, Cytochrome P450 4g1 (Q9V3S0; experimental; PMID:22927409); Cyp4g15, Cytochrome P450 4g15 (Q9VYY4; experimental; PMID:38008364)
- Musca domestica (House fly): CYP4G2, Cytochrome P450 4g1-like (A8DY23; by similarity)

Literature: PMID:22927409

These participants make up RHEA:83563: a long-chain fatty aldehyde + reduced [NADPH--hemoprotein reductase] + O2 = a long-chain alkane + oxidized [NADPH--hemoprotein reductase] + CO2 + H2O + H(+)
Gene Ontology function: GO:0160238 long-chain fatty aldehyde oxidative decarbonylase activity
General form of 1 reaction(s):
- octadecanal + reduced [NADPH--hemoprotein reductase] + O2 = heptadecane + oxidized [NADPH--hemoprotein reductase] + CO2 + H2O + H(+) (RHEA:83559)
